# histidinol-phosphate aminotransferase imidazole acetol-phosphate transaminase (hisC2, PA3165)

Organism: Pseudomonas aeruginosa PAO1
Location: Cytoplasmic
General function: cellular amino acid metabolic process, histidine biosynthetic process, biosynthetic process, metabolic process
Specific function: catalytic activity, pyridoxal phosphate binding, transferase activity